Data on one enzyme class from the literature (BRENDA)
Reaction: Glycerol 2-phosphate + H2O = glycerol + phosphate

Natural substrates and products:
- the presence of lysosomal enzymes like trimetaphosphatase observed in mononuclear phagocytes in the circulating blood indicating that these cells are able to participate in the phagocytic process gathering many phagocytic cells and forming multinucleated giant cells, possibly having a role in the blood clearance process; Phrynops hilarii [Pitol 2008]
- glycerol 2-phosphate + H2O -> glycerol + phosphate; Triticum aestivum [Rao 1966]

Substrates and products:
- 2-phosphoglycerate + H2O -> ?; Pinus nigra, Triticum aestivum, Aulacomnium palustre, Dawsonia spp., Dicranum scoparium, Fissidens sp., Hookeria lucens, Plagiomnium affine, Polytrichum spp., Pseudoscleropodium purum, Thuidium tamariscinum, Pallavicinia lyellii [Sauter 1977, Rao 1966, Hebant 1973]
- 2-phosphoglycerol + H2O -> glycerol + phosphate; Triticum aestivum [Rao 1966]
- 3-phosphoglycerate + H2O -> glyceric acid + phosphate; Triticum aestivum [Rao 1966]
- ATP + H2O -> ?; Pinus nigra, Larix kaempferi, Triticum aestivum [Sauter 1977, Sauter 1976, Rao 1966]
- glycerol 2-phosphate + H2O -> glycerol + phosphate; Vigna radiata [Rao 1966]
- glycerophosphate + H2O -> ?; Larix kaempferi [Sauter 1976]
- UTP + H2O -> ?; Pinus nigra, Larix kaempferi [Sauter 1977, Sauter 1976]

Metals and ions:
- Fe3+; Vigna radiata [Rao 1966]
- K+; Hordeum vulgare [Hall 1971]
- Mg2+; Triticum aestivum [Rao 1966]
- Mn2+ (slight stimulating effect); Triticum aestivum [Rao 1966]
- Na+; Hordeum vulgare [Hall 1971]

Activators (+):
- aspartic acid (activation); Vigna radiata [Rao 1966]
- cysteine (activation); Vigna radiata [Rao 1966]
- glutathione (activation); Vigna radiata [Rao 1966]
- histidine (activation); Vigna radiata [Rao 1966]

Inhibitors (-):
- acrolein; Pisum sativum var. Alaska, Zea mays [Sexton 1971]
- actinomycin D; Saccharomyces uvarum [Brunner 1984]
- Cu2+; Triticum aestivum, Vigna radiata [Rao 1966]
- cycloheximide; Saccharomyces uvarum [Brunner 1984]
- Fe2+; Vigna radiata [Rao 1966]
- formalin; Larix kaempferi [Sauter 1976]
- Glutaraldehyde; Pisum sativum var. Alaska, Zea mays [Sexton 1971]
- Glutaraldehyde (inhibits hydrolysis of ATP and UTP); Larix kaempferi [Sauter 1976]
- Hg2+; Triticum aestivum, Vigna radiata [Rao 1966]
- Hydroxyurea (inhibitor of DNA synthesis); Saccharomyces uvarum [Brunner 1984]
- Inositol; Saccharomyces cerevisiae, Saccharomyces uvarum [Brunner 1984]
- Mn2+; Vigna radiata [Rao 1966]
- NaF; Vicia faba [Gahan 1969]
- NaF (10 mM inhibits); Larix kaempferi, Dactylorhiza purpurella [Sauter 1976, Williamson 1973]
- Pb2+; Triticum aestivum [Rao 1966]
- Zn2+; Triticum aestivum [Rao 1966]

KM:
- 0.0062 mM for Glycerol 2-phosphate; Vigna radiata [Rao 1966]

Specific activity:
- cytochemical reaction for acid beta-glycerophosphatase used to analyze characteristics in the mononuclear phagocyte cells and their phagocytic activity; Phrynops hilarii [Pitol 2008]
- specific activity in 3 different Golgi fractions; Rattus norvegicus [Oda 1979]
- 21-200 µmol/min/mg; Triticum aestivum, Vigna radiata [Rao 1966]

Localisation:
- cell wall; Gossypium hirsutum, Hordeum vulgare, Vicia faba [Joshi 1985, Hall 1971, Gahan 1969]
- cytoplasm; Gossypium hirsutum, Dactylorhiza purpurella, Zea mays, Pisum sativum var. Alaska [Joshi 1985, Williamson 1973, Sexton 1971]
- Golgi apparatus; Rattus norvegicus [Oda 1979]
- lysosome; Phrynops hilarii [Pitol 2008]
- lysosome (within); Phrynops hilarii [Pitol 2008]
- membrane (double); Schistosoma mansoni [Cesari 1981]
- nucleolus; Gossypium hirsutum [Joshi 1985]
- nucleus; Gossypium hirsutum, Zea mays, Pisum sativum var. Alaska, Vicia faba [Joshi 1985, Sexton 1971, Gahan 1969]
- phagosome; Phrynops hilarii [Pitol 2008]
- phagosome (phagolysosome, inside, not surrounding); Phrynops hilarii [Pitol 2008]
- plasmodesma; Vicia faba [Gahan 1969]
- proplastid; Vicia faba [Gahan 1969]
- spherosome; Vicia faba [Gahan 1969]
- vacuole; Vicia faba [Gahan 1969]

Source tissue:
- blood; Phrynops hilarii [Pitol 2008]
- cotton fiber (differentiating); Gossypium hirsutum [Joshi 1985]
- gametophyte; Aulacomnium palustre, Dawsonia spp., Dicranum scoparium, Fissidens sp., Hookeria lucens, Plagiomnium affine, Polytrichum spp., Pseudoscleropodium purum, Thuidium tamariscinum, Pallavicinia lyellii [Hebant 1973]
- germ; Triticum aestivum [Rao 1966]
- integument; Gossypium hirsutum, Schistosoma mansoni [Joshi 1985, Cesari 1981]
- kidney; Rattus norvegicus [Haga 1984a, Haga 1984b]
- liver; Rattus norvegicus [Oda 1979]
- mononuclear phagocyte; Phrynops hilarii [Pitol 2008]
- mycorrhiza (orchid); Dactylorhiza purpurella [Williamson 1973]
- root tip; Zea mays, Pisum sativum var. Alaska, Hordeum vulgare, Vicia faba [Sexton 1971, Hall 1971, Gahan 1969]
- seed; Vigna radiata [Rao 1966]
- sieve cell; Pinus nigra, Larix kaempferi, Vicia faba [Sauter 1977, Sauter 1976, Gahan 1969]
- xylem; Aulacomnium palustre, Dawsonia spp., Dicranum scoparium, Fissidens sp., Hookeria lucens, Plagiomnium affine, Polytrichum spp., Pseudoscleropodium purum, Thuidium tamariscinum, Pallavicinia lyellii [Hebant 1973]

Variants:
- yeast strain ATCC9080, deficient in inositol synthesis; Saccharomyces uvarum [Brunner 1984]

pH optimum:
- 8.5; Vigna radiata [Rao 1966]
- 9.5; Schistosoma mansoni [Cesari 1981]

Temperature optimum:
- 37 °C (assay at); Phrynops hilarii [Pitol 2008]
- 49 °C; Vigna radiata [Rao 1966]

Purification:
- partial; Triticum aestivum [Rao 1966]
- partial, 80fold; Vigna radiata [Rao 1966]

Enzyme: EC 3.1.3.19: glycerol-2-phosphatase.
Class: Hydrolases > Acting on ester bonds > Phosphoric-monoester hydrolases
Synonyms: glycerophosphatase, phosphatase, glycerol 2-, (acid) beta-glycerophosphatase, beta-glycerophosphate phosphatase, beta-glycerolphosphatase, 2-glycerophosphatase, 2-phosphoglycerol phosphatase, acid beta-glycerophosphatase
BRENDA pathways: serine metabolism
KEGG pathways: Glycine, serine and threonine metabolism
MetaCyc pathways: L-serine biosynthesis II
Protein:
- Gossypium hirsutum, Rattus norvegicus, Larix kaempferi, Pisum sativum var. Alaska, Zea mays, Vicia faba, Saccharomyces cerevisiae, Saccharomyces uvarum, Schistosoma mansoni, Aulacomnium palustre, Dawsonia spp., Dicranum scoparium, Fissidens sp., Hookeria lucens, Pallavicinia lyellii, Plagiomnium affine, Polytrichum spp., Pseudoscleropodium purum, Thuidium tamariscinum, Phrynops hilarii [Joshi 1985, Haga 1984a, Sauter 1976, Sexton 1971, Gahan 1969, Brunner 1984, Haga 1984b, Cesari 1981, Oda 1979, Hebant 1973, Pitol 2008]
- barley; Hordeum vulgare [Hall 1971]
- mung bean; Vigna radiata [Rao 1966]
- var. austriaca; Pinus nigra [Sauter 1977]
- wheat; Triticum aestivum [Rao 1966]
- with Thanatephorus cucumeris; Dactylorhiza purpurella [Williamson 1973]
Names used:
- (acid) beta-glycerophosphatase; Gossypium hirsutum, Rattus norvegicus, Pinus nigra, Zea mays, Phrynops hilarii [Joshi 1985, Haga 1984a, Sauter 1977, Sexton 1971, Haga 1984b, Pitol 2008]
- 2-phosphoglycerol phosphatase; Triticum aestivum [Rao 1966]
- acid beta-glycerophosphatase; Phrynops hilarii [Pitol 2008]
- glycerophosphatase; Larix kaempferi [Sauter 1976]

References:
[Joshi 1985] Joshi, P.A.; Stewart, J.McD.; Graham, E.T. Localization of beta-glycerophosphatase activity in cotton fiber during differentiation (1985), Protoplasma, 125, 75-85.
[Haga 1984a] Haga, H.J.; Andersen, K.J.; Dobrota, M.; Iversen, B.M.; Ofstad, J. The effect of food restriction on the latency of acid beta-glycerophosphatase in the kidney cortex of nephritic rats (1984), Biochem. Soc. Trans., 12, 1023-1024.
[Sauter 1977] Sauter, J.J. Electron microscopical localization of adenosine triphosphatase and beta-glycerophosphatase in sieve cells of Pinus nigra var. (1977), Z. Pflanzenphysiol., 81, 438-458.
[Sauter 1976] Sauter, J.J. Untersuchungen zur Lokalisation von Glycerophosphatase- und Nucleosidtriphosphatase-Aktivität in Siebzellen von Larix (1976), Z. Pflanzenphysiol., 79, 254-271.
[Williamson 1973] Williamson, B. Acid phosphatase and esterase activity in orchid mycorrhiza (1973), Planta, 112, 149-158.
[Sexton 1971] Sexton, R.; Cronshaw, J.; Hall, J.L. A study of the biochemistry and cytochemical localization of beta-glycerophosphatase activity in root tips of maize and pea (1971), Protoplasma, 73, 417-441.
[Hall 1971] Hall, J.L. Further properties of adenosine triphosphatase and beta-glycerophosphatase from barley roots (1971), J. Exp. Bot., 22, 800-808.
[Gahan 1969] Gahan, P.B.; McLean, J. Subcellular localization and possible functions of acid beta-glycerophosphatases and naphthol esterases in plant cells (1969), Planta, 89, 126-135.
[Rao 1966] Rao, N.A.; Vaidynathan, C.S. 2-Phosphoglycerol phosphatase (1966), Methods Enzymol., 9, 642-6446.
[Brunner 1984] Brunner, F.F.; Daum, G.; Zinser, E.; Paltauf, F. The effect of myo-inositol deficiency on phosphatases of yeast (1984), Eur. J. Biochem., 143, 95-100.
[Haga 1984b] Haga, H.J.; Andersen, K.J.; Dobrota, M.; Iversen, B.M. Increased latency of acid hydrolases in the kidney cortex of proteinuric rats (1984), Biochem. Soc. Trans., 12, 1022-1023.
[Cesari 1981] Cesari, I.M.; Simpson, A.J.G.; Evans, W.H. Properties of a series of tegumental membrane-bound phosphohydrolase activities of Schistosoma mansoni (1981), Biochem. J., 198, 467-473.
[Oda 1979] Oda, K.; Ikehara, Y.; Ishikawa, T.; Kato, K. Isolation of golgi fractions from colchicine-treated rat liver (1979), Biochim. Biophys. Acta, 552, 212-224.
[Hebant 1973] Hebant, C. Acid phosphomonoesterase activities (beta-glycerophosphatase and naphthol AS-MX phosphatase) in conducting tissues of bryophytes (1973), Protoplasma, 77, 231-241.
[Pitol 2008] Pitol, D.L.; Issa, J.P.; Caetano, F.H.; Lunardi, L.O. Mononuclear phagocytes in the blood of turtles characterized by ultrastructural and cytochemical analyses and by phagocytic activity (2008), Micron, 39, 1288-1292.